Automatic matches of the figure's words to Homo sapiens gene names (unchecked): CASP1, CASP14, CASP3, CASP8, CASP12, CASP9, CASP5, PDIA3, CASP7, CASP2, CASP4, CASP10, CASP6

Caption: Cellular pathways involved in the synthesis, folding, secretion, trafficking, clearance and neurotoxicity of the prion protein. During synthesis, immature PrP is proteolytically processed in the amino- and carboxy-terminus signal peptide sequence in the ER, and GPI membrane anchor is added. After its transit through the Golgi compartment, mature glycosylations are attached to the protein, and PrP is exported to the cell surface. During the normal cycle, PrP can be internalized by endocytosis and re-targeted to the plasma membrane or delivered to degradation in lysosomes. A fraction of PrPC is usually misfolded during this process, undergoing degradation through the proteasome pathway. Scrapie infection triggers PrPSC generation at the plasma membrane and in early endocytic vesicles. PrPSC may trigger ER stress due to intracellular accumulation or proteasomal dysfunction. Extensive ER stress activates specific cell death pathways, which are negatively regulated by different components of the UPR including Grp58 and many other chaperones, folding enzymes and formation of aggresomes.
Paper: Stressing Out the ER: A Role of the Unfolded Protein Response in Prion-Related Disorders. Claudio A. Hetz, et al. Curr Mol Med. ;6(1):37-43. PMC2838391, F2
Pathway figure: Cellular pathways involved in the synthesis, folding, secretion, trafficking, clearance and neurotoxicity of the prion protein
